EC 3.1.3.15: histidinol-phosphatase

Reaction catalysed:
- L-histidinol phosphate + H2O = L-histidinol + phosphate
Class: Hydrolases (EC 3.-.-.-) > Acting on ester bonds (EC 3.1.-.-) > Phosphoric monoester hydrolases (EC 3.1.3.-)
Rhea reactions: L-histidinol phosphate + H2O = L-histidinol + phosphate (RHEA:14465)
Cofactors recorded on its proteins: Mg(2+) (71), Zn(2+) (46)
Pathways recorded on its proteins:
- Amino-acid biosynthesis; L-histidine biosynthesis; L-histidine from 5-phospho-alpha-D-ribose 1-diphosphate (143)
- Polyol metabolism; myo-inositol biosynthesis; myo-inositol from D-glucose 6-phosphate (1)

Swiss-Prot proteins (79 in 79 organisms):
- Actinobacillus pleuropneumoniae serotype 3 (strain JL03): hisB (B0BU51)
- Actinobacillus pleuropneumoniae serotype 5b (strain L20): hisB (A3N3W1)
- Actinobacillus pleuropneumoniae serotype 7 (strain AP76): hisB (B3GZG9)
- Actinobacillus succinogenes (strain ATCC 55618 / DSM 22257 / CCUG 43843 / 130Z): hisB (A6VM11)
- Arabidopsis thaliana (Mouse-ear cress): HISN7 (Q6NPM8)
- Bacillus subtilis (strain 168): hisK (O34411)
- Bacteroides fragilis (strain ATCC 25285 / DSM 2151 / CCUG 4856 / JCM 11019 / LMG 10263 / NCTC 9343 / Onslow / VPI 2553 / EN-2): hisB (Q5LB00)
- Bacteroides fragilis (strain YCH46): hisB (Q64RE9)
- Bacteroides thetaiotaomicron (strain ATCC 29148 / DSM 2079 / JCM 5827 / CCUG 10774 / NCTC 10582 / VPI-5482 / E50): hisB (Q8ABA7)
- Baumannia cicadellinicola subsp. Homalodisca coagulata: hisB (Q1LT69)
- Blochmanniella floridana: hisB (Q7VQW8)
- Buchnera aphidicola subsp. Acyrthosiphon pisum (strain 5A): hisB (B8D8Q4)
- Buchnera aphidicola subsp. Acyrthosiphon pisum (strain APS) (Acyrthosiphon pisum symbiotic bacterium): hisB (P57203)
- Buchnera aphidicola subsp. Acyrthosiphon pisum (strain Tuc7): hisB (B8D708)
- Buchnera aphidicola subsp. Baizongia pistaciae (strain Bp): hisB (P59454)
- Buchnera aphidicola subsp. Schizaphis graminum (strain Sg): hisB (Q9ZHE4)
- Campylobacter jejuni (strain RM1221): hisB (Q5HSJ2)
- Campylobacter jejuni subsp. doylei (strain ATCC BAA-1458 / RM4099 / 269.97): hisB (A7H5U9)
- Campylobacter jejuni subsp. jejuni serotype O:2 (strain ATCC 700819 / NCTC 11168): hisB (Q9PM76)
- Campylobacter jejuni subsp. jejuni serotype O:23/36 (strain 81-176): hisB (A1W1K1)
- Campylobacter jejuni subsp. jejuni serotype O:6 (strain 81116 / NCTC 11828): hisB (A8FNR1)
- Chlorobaculum parvum (strain DSM 263 / NCIMB 8327) (Chlorobium vibrioforme subsp. thiosulfatophilum): hisN (P56160)
- Clostridium acetobutylicum (strain ATCC 824 / DSM 792 / JCM 1419 / IAM 19013 / LMG 5710 / NBRC 13948 / NRRL B-527 / VKM B-1787 / 2291 / W): hisK (P58291)
- Colwellia psychrerythraea (strain 34H / ATCC BAA-681) (Vibrio psychroerythus): hisB (Q47XB6)
- Corynebacterium glutamicum (strain ATCC 13032 / DSM 20300 / JCM 1318 / BCRC 11384 / CCUG 27702 / LMG 3730 / NBRC 12168 / NCIMB 10025 / NRRL B-2784 / 534): hisN (Q8NS80)
- Deinococcus radiodurans (strain ATCC 13939 / DSM 20539 / JCM 16871 / CCUG 27074 / LMG 4051 / NBRC 15346 / NCIMB 9279 / VKM B-1422 / R1): hisK (Q9RX45)
- Escherichia coli (strain K12): hisB (P06987)
- Escherichia coli O157:H7: hisB (Q9S5G5)
- Escherichia coli O6:H1 (strain CFT073 / ATCC 700928 / UPEC): hisB (Q8FG50)
- Haemophilus influenzae (strain 86-028NP): hisB (Q4QN72)
- Haemophilus influenzae (strain ATCC 51907 / DSM 11121 / KW20 / Rd): hisB (P44327)
- Haemophilus influenzae (strain PittEE): hisB (A5UA18)
- Haemophilus influenzae (strain PittGG): hisB (A5UGY3)
- Halalkalibacterium halodurans (strain ATCC BAA-125 / DSM 18197 / FERM 7344 / JCM 9153 / C-125) (Bacillus halodurans): hisK (Q9K801)
- Klebsiella pneumoniae subsp. pneumoniae (strain ATCC 700721 / MGH 78578): hisB (A6TBC5)
- Lactococcus lactis subsp. lactis (strain IL1403) (Streptococcus lactis): hisK (Q02150)
- Legionella pneumophila (strain Lens): hisB (Q5WX93)
- Legionella pneumophila (strain Paris): hisB (Q5X5X1)
- Legionella pneumophila subsp. pneumophila (strain Philadelphia 1 / ATCC 33152 / DSM 7513): hisB (Q5ZW89)
- Mannheimia succiniciproducens (strain KCTC 0769BP / MBEL55E): hisB (Q65RB3)
- Mycobacterium tuberculosis (strain ATCC 25618 / H37Rv): hisN (P95189)
- Neisseria meningitidis serogroup C (strain 8013): NMV_1317 (P0DV34)
- Pasteurella multocida (strain Pm70): hisB (P57920)
- Pectobacterium atrosepticum (strain SCRI 1043 / ATCC BAA-672) (Erwinia carotovora subsp. atroseptica): hisB (Q6D409)
- Photobacterium profundum (strain SS9): hisB (P62455)
- Photorhabdus laumondii subsp. laumondii (strain DSM 15139 / CIP 105565 / TT01) (Photorhabdus luminescens subsp. laumondii): hisB (Q7N6I2)
- Pseudoalteromonas atlantica (strain T6c / ATCC BAA-1087): hisB (Q15RU7)
- Pseudomonas aeruginosa (strain ATCC 15692 / DSM 22644 / CIP 104116 / JCM 14847 / LMG 12228 / 1C / PRS 101 / PAO1): PA0335 (Q9I6F6)
- Saccharomyces cerevisiae (strain ATCC 204508 / S288c) (Baker's yeast): HIS2 (P38635)
- Salmonella paratyphi A (strain ATCC 9150 / SARB42): hisB (Q5PDP5)
- Salmonella typhi: hisB (Q8Z5J8)
- Salmonella typhimurium (strain LT2 / SGSC1412 / ATCC 700720): hisB (P10368)
- Schizosaccharomyces pombe (strain 972 / ATCC 24843) (Fission yeast): SPCC1672.01 (O14059)
- Shewanella oneidensis (strain ATCC 700550 / JCM 31522 / CIP 106686 / LMG 19005 / NCIMB 14063 / MR-1): hisB (Q8EFB3)
- Shigella flexneri: hisB (Q83R05)
- Sodalis glossinidius (strain morsitans): hisB (Q2NTX3)
- Spirosoma linguale (strain ATCC 33905 / DSM 74 / LMG 10896 / Claus 1): hisB (D2QPE6)
- Stenotrophomonas maltophilia (strain K279a): hisB (B2FPM1)
- Stenotrophomonas maltophilia (strain R551-3): hisB (B4STN9)
- Streptomyces coelicolor (strain ATCC BAA-471 / A3(2) / M145): hisN (Q9K4B1)
- Thermotoga maritima (strain ATCC 43589 / DSM 3109 / JCM 10099 / NBRC 100826 / MSB8): hisK (Q9WZR1)
- Vibrio cholerae serotype O1 (strain ATCC 39315 / El Tor Inaba N16961): hisB (Q9KSX1)
- Vibrio parahaemolyticus serotype O3:K6 (strain RIMD 2210633): hisB (Q87QK9)
- Vibrio vulnificus (strain CMCP6): hisB (Q8D8Q2)
- Vibrio vulnificus (strain YJ016): hisB (Q7MLS4)
- Xanthomonas campestris pv. campestris (strain 8004): hisB (Q4UU42)
- Xanthomonas campestris pv. campestris (strain ATCC 33913 / DSM 3586 / NCPPB 528 / LMG 568 / P 25): hisB (P58882)
- Xanthomonas campestris pv. campestris (strain B100): hisB (B0RSL6)
- Xanthomonas citri pv. citri (strain 306): hisB (P58881)
- Xanthomonas euvesicatoria pv. vesicatoria (strain 85-10) (Xanthomonas campestris pv. vesicatoria): hisB (Q3BUF5)
- Xanthomonas oryzae pv. oryzae (strain KACC10331 / KXO85): hisB (Q5H0K9)
- Xanthomonas oryzae pv. oryzae (strain MAFF 311018): hisB (Q2P3K1)
- Xanthomonas oryzae pv. oryzae (strain PXO99A): hisB (B2SKN6)
- Xylella fastidiosa (strain 9a5c): hisB (Q9PBC7)
- Xylella fastidiosa (strain M12): hisB (B0U3B1)
- Xylella fastidiosa (strain M23): hisB (B2I5X9)
- Xylella fastidiosa (strain Temecula1 / ATCC 700964): hisB (Q87C31)
- Yersinia pestis: hisB (Q8ZFX7)
- Yersinia pseudotuberculosis serotype I (strain IP32953): hisB (Q66C51)
